Increased, Migration (Endothelial Cells)
Key event 1190, AOP-Wiki

Level of organisation: Cellular
Cell type: endothelial cell
Component: process endothelial cell migration (GO:0043542), action increased
Upstream events: Activation, AhR
Downstream events: Increased, Angiogenesis; Increase, angiogenesis
Taxa (evidence): Homo sapiens (high)
Life stages: Adult (high)
Sex: Mixed (high)

Part of:
- Estrogen receptor activation leading to breast cancer (AOP 200, as key event)
- Activation of the AhR leading to metastatic breast cancer (AOP 439, as key event)

How it works:
Endothelial cell migration refers to the movement of endothelial cells, which are the cells lining the inner surface of blood vessels, across tissues. This dynamic process is essential for various physiological functions, including vascular development, tissue repair, and angiogenesis (Michaelis, Fonseca)..
During migration, endothelial cells undergo a series of coordinated steps, including sensing chemotactic signals, altering their cytoskeleton to form protrusions (Extension of finger-like projections (filopodia) at the leading edge of the cell to sense the environment), adhering to the extracellular matrix through molecules such as integrins,contraction (pulling the cell forward using actin) and finally detachment for movement (Michaelis, Fonseca). These movements are crucial for the remodeling and maintenance of blood vessels. This is regulated by chemical signs (VEGG, integrins) and physical cues (Michaelis, Fonseca, Norton).
The role of endothelial cell migration is in (Michaelis, Fonseca).:
- Angiogenesis: One of the primary roles of endothelial cell migration is in angiogenesis, the formation of new blood vessels. In response to signals from growth factors like vascular endothelial growth factor (VEGF), endothelial cells migrate towards the site of angiogenesis, contributing to the expansion of the vascular network (Michaelis, Lamalis).
- Tissue Repair: Endothelial cell migration is crucial for repairing damaged blood vessels. In response to injury or inflammation, endothelial cells migrate to the site of damage, facilitating the restoration of vascular integrity (Michaelis).
- Vascular Development: During embryonic development, endothelial cell migration is essential for the formation and remodeling of blood vessels (Scarpa). This process helps establish the intricate vascular network required for organ development.
- Immune Response: Endothelial cells play a role in immune responses by facilitating the migration of immune cells across blood vessel walls to sites of infection or injury (Sturtzel).
- Lymphangiogenesis: Endothelial cell migration is involved in lymphangiogenesis, the formation of new lymphatic vessels. This process is crucial for fluid drainage, immune surveillance, and can also play a role in cancer metastasis (Pengchung).
- Wound Healing:Endothelial cells contribute to wound healing by migrating to the site of injury and participating in the formation of new blood vessels, a process known as neovascularization (Lamalis, Amersfoort).
- Cancer Metastasis: In cancer, endothelial cell migration is hijacked by tumors to support their growth and metastasis. Tumor cells release angiogenic factors, inducing the migration of endothelial cells to form new blood vessels that supply nutrients to the growing tumor (Lamalis).

How it is measured or detected:
Assays used to study endothelial cell migration (Guo):
- Boyden chamber: evaluates the ability of cells to migrate through a porous membrane towards a chemoattractant (substance that attracts cells) placed in the lower chamber.
- Scratch wound assay: collective movement of endothelial cells to close a "wound" created by scratching a confluent monolayer of cells.
- Microfluidic assay: microfluidic channels to create controlled environments that mimic the physiological flow conditions experienced by endothelial cells in vivo (Shih)
- Tube formation: assays evaluate the ability of endothelial cells to form tube-like structures, mimicking the process of blood vessel formation (angiogenesis) (Guo)
- Collagen Invasion Assay: Assess the invasive capacity of endothelial cells through a three-dimensional collagen matrix
- Time-lapse microscopy: using live-cell imaging
- 3D spheroid migration
- In vivo: vessel density in fat pads

Taxonomic applicability:
Human, breast cancer cell lines
Mice

References:
Mierke CT. Role of the endothelium during tumor cell metastasis: is the endothelium a barrier or a promoter for cell invasion and metastasis? J Biophys. 2008;2008:183516. doi: 10.1155/2008/183516. Epub 2009 Mar 5. PMID: 20107573; PMCID: PMC2809021.
Michaelis UR. Mechanisms of endothelial cell migration. Cell Mol Life Sci. 2014 Nov;71(21):4131-48. doi: 10.1007/s00018-014-1678-0. Epub 2014 Jul 20. PMID: 25038776.
Guo S, Lok J, Liu Y, Hayakawa K, Leung W, Xing C, Ji X, Lo EH. Assays to examine endothelial cell migration, tube formation, and gene expression profiles. Methods Mol Biol. 2014;1135:393-402. doi: 10.1007/978-1-4939-0320-7_32. PMID: 24510881; PMCID: PMC4035906.
Shih, HC., Lee, TA., Wu, HM. et al. Microfluidic Collective Cell Migration Assay for Study of Endothelial Cell Proliferation and Migration under Combinations of Oxygen Gradients, Tensions, and Drug Treatments. Sci Rep 9, 8234 (2019). https://doi.org/10.1038/s41598-019-44594-5
Fonseca CG, Barbacena P, Franco CA. Endothelial cells on the move: dynamics in vascular morphogenesis and disease. Vasc Biol. 2020 Jul 2;2(1):H29-H43. doi: 10.1530/VB-20-0007. PMID: 32935077; PMCID: PMC7487603.
Yu P, Wu G, Lee HW, Simons M. Endothelial Metabolic Control of Lymphangiogenesis. Bioessays. 2018 Jun;40(6):e1700245. doi: 10.1002/bies.201700245. Epub 2018 May 11. PMID: 29750374; PMCID: PMC6237195.
Amersfoort, J., Eelen, G. & Carmeliet, P. Immunomodulation by endothelial cells — partnering up with the immune system?. Nat Rev Immunol 22, 576–588 (2022). https://doi.org/10.1038/s41577-022-00694-4
Sturtzel C. Endothelial Cells. Adv Exp Med Biol. 2017;1003:71-91. doi: 10.1007/978-3-319-57613-8_4. PMID: 28667554.
Lamalice L, Le Boeuf F, Huot J. Endothelial cell migration during angiogenesis. Circ Res. 2007 Mar 30;100(6):782-94. doi: 10.1161/01.RES.0000259593.07661.1e. PMID: 17395884.
Scarpa E, Mayor R. Collective cell migration in development. J Cell Biol. 2016 Jan 18;212(2):143-55. doi: 10.1083/jcb.201508047. PMID: 26783298; PMCID: PMC4738384.
Michaelis UR. Mechanisms of endothelial cell migration. Cell Mol Life Sci. 2014 Nov;71(21):4131-48. doi: 10.1007/s00018-014-1678-0. Epub 2014 Jul 20. PMID: 25038776.
Norton KA, Popel AS. Effects of endothelial cell proliferation and migration rates in a computational model of sprouting angiogenesis. Sci Rep. 2016 Nov 14;6:36992. doi: 10.1038/srep36992. PMID: 27841344; PMCID: PMC5107954.